CBX5
Organism: Homo sapiens
Identifier: P45973
Protein name: Chromobox protein homolog 5

Regulation collected from pathway and interaction resources:
TRIM28 (Transcription intermediary factor 1-beta) acts on CBX5 [BioGRID, HINT, HPRD, IntAct, LMPID, Lit-BM-17, PhosphoPoint, SPIKE; PMID 18353941, 22205726, 10330177, 10562550, 10938122, 12154074, 19498464, 20562864, 31427381, 33961781, 35271311, 36252888, 16637071, 11336697, 12411497, 15882967, 21888893, 22496453, 23645696, 24018422, 27705803, 17145710]
POGZ (Pogo transposable element with ZNF domain) inhibits CBX5 [HINT, IntAct, Lit-BM-17, SIGNOR; PMID 19498464, 20562864, 20850016, 27705803]
H3-3B (Histone H3.3) activates CBX5 [HINT, IntAct, Lit-BM-17, Wang; PMID 19834512, 33961781, 17403666]
AURKB (Aurora kinase B) acts on CBX5 [HPRD, PhosphoSite, iPTMnet, phosphoELM; PMID 26954544, 31130069]
E2F1 (Transcription factor E2F1) activates CBX5 [ACSN, SPIKE; PMID 12909625, 18319725]
E2F4 (Transcription factor E2F4) activates CBX5 [ACSN, SPIKE; PMID 12909625, 18319725]
E2F6 (Transcription factor E2F6) inhibits CBX5 [ACSN, SPIKE, Wang; PMID 12909625, 18319725]
ASXL3 (Putative Polycomb group protein ASXL3) inhibits CBX5 [SIGNOR; PMID 25450400]
CSNK2A1 (Casein kinase II subunit alpha) activates CBX5 [SIGNOR, iPTMnet; PMID 21245376]
CUL1+RBX1+SKP1 complex inhibits CBX5 [SIGNOR; PMID 23431138]
FBXW10 (F-box/WD repeat-containing protein 10) inhibits CBX5 [SIGNOR; PMID 23431138]
RNF123 (E3 ubiquitin-protein ligase RNF123) inhibits CBX5 [SIGNOR; PMID 23077635]
TRIM24 (Transcription intermediary factor 1-alpha) acts on CBX5 [HPRD, PhosphoPoint; PMID 10562550]
Signalling regulators without a cited paper, each inhibits CBX5: TFDP1, TFDP2 [Wang]
E2F4 (Transcription factor E2F4) induces transcription of CBX5 [DoRothEA-A, ENCODE-proximal, HTRI, HTRIdb, RegNetwork, TRED, DoRothEA confidence A; PMID 11799066, 17531812]
AR (Androgen receptor) regulates transcription of CBX5 [HTRIdb; PMID 20610535]
E2F1 (Transcription factor E2F1) induces transcription of CBX5 [DoRothEA-A, ENCODE-proximal, HTRI, HTRIdb, PAZAR, ReMap, RegNetwork, TRED, DoRothEA confidence A; PMID 12629508]
E2F5 (Transcription factor E2F5) represses transcription of CBX5 [ExTRI, NTNU.Curated, SIGNOR; PMID 21374739]
E2F6 (Transcription factor E2F6) represses transcription of CBX5 [ExTRI, NTNU.Curated, TFactS, DoRothEA confidence D; PMID 12909625]
MYC (Myc proto-oncogene protein) induces transcription of CBX5 [DoRothEA-A, ENCODE-proximal, HTRI, HTRIdb, RegNetwork, TRED, DoRothEA confidence A; PMID 12747840]
YY1 (Transcriptional repressor protein YY1) induces transcription of CBX5 [ENCODE-proximal, ExTRI, GEREDB, NTNU.Curated, TRRUST, DoRothEA confidence D; PMID 19566924]
hsa-miR-206 targets the mRNA of CBX5 [miRTarBase; PMID 32129700]
Phosphorylation at Ser11 by CSNK2A1 [SIGNOR; PMID 21245376]
Phosphorylation at Ser12 by CSNK2A1 [SIGNOR; PMID 21245376]
Phosphorylation at Ser13 by CSNK2A1 [SIGNOR; PMID 21245376]
Phosphorylation at Ser14 by CSNK2A1 [SIGNOR; PMID 21245376]
Phosphorylation at Ser92 by AURKB [HPRD, PhosphoSite, phosphoELM]
Binding partners, no direction known: ADNP [HINT, IntAct; PMID 20562864, 21888893]; ARL5A [HPRD, Lit-BM-17; PMID 12414990]; CBX1 [HINT, HPRD; PMID 11336697, 20562864, 35271311]; CBX3 [HINT, HPRD, SPIKE; PMID 11336697, 20562864, 33961781, 16713569]; CHAF1A [HINT, HPRD, IntAct, SPIKE; PMID 10938122, 19498464, 19880879, 20562864, 21209461, 10549285]; CHAF1B [HINT, Lit-BM-17; PMID 12697822, 19498464, 20562864, 33961781, 15306854, 15882967, 20850016, 27705803]; DSN1 [HINT, HPRD; PMID 20562864, 26496610, 33961781, 15502821]; ELOA2 [HPRD, SPIKE; PMID 16189514, 16713569]; H4C6 [HINT, IntAct; PMID 11336697, 18404153, 30021884]; HDAC4 [HPRD, Wang; PMID 12242305]; HDAC5 [HPRD, Wang; PMID 12242305]; HDAC9 [HPRD, Wang; PMID 12242305]; INCENP [HINT, HPRD, IntAct, Lit-BM-17, SPIKE; PMID 20562864, 21346195, 9864353, 17145710]; LBR [DIP, HPRD, IntAct, Lit-BM-17, SPIKE; PMID 8663349, 16189514]; LRIF1 [HINT, HuRI, IntAct, Lit-BM-17; PMID 20562864, 23542155, 21900206, 32296183, 27705803]; MBD1 [HINT, HPRD, IntAct, SPIKE; PMID 12711603, 19498464, 16713569]; MIS12 [HINT, HPRD; PMID 15502821, 20562864]; MKI67 [HINT, HPRD; PMID 11793364, 12485163]; NSL1 [HINT, HPRD, IntAct, Lit-BM-17; PMID 20231385, 20562864, 15502821, 32814053, 27705803]; PRR14 [HINT, HPRD, HuRI, IntAct, SPIKE; PMID 20562864, 33961781, 16189514, 31515488, 32296183, 17145710]; RB1 [ELM, InnateDB; PMID 10838613, 11484059, 21047797, 15485920]; RPSA [HPRD, SPIKE; PMID 14730304, 16189514]; SENP7 [HINT, IntAct; PMID 20562864, 24018422]; SGO1 [HINT, IntAct; PMID 18716626, 20562864, 21346195]; SMARCA4 [HINT, HPRD, Lit-BM-17; PMID 12411497, 19498464, 20011120, 20562864, 15882967]; SP100 [BioGRID, DIP, HINT, HuRI, IntAct, Lit-BM-17, SPIKE; PMID 11313457, 9636146, 27107012, 32296183, 15882967, 16189514]; SUV39H1 [HINT, HPRD, HuRI, IntAct, Lit-BM-17, SPIKE; PMID 12565857, 12711603, 20562864, 25931448, 33961781, 16189514, 32296183, 32814053, 27705803]; TAF4 [HPRD, Lit-BM-17; PMID 11959914]; TCAP [HINT, HuRI, IntAct; PMID 33961781, 32296183]; XRCC6 [HPRD, LMPID, Lit-BM-17, SPIKE; PMID 11112778, 16189514]
Binding partners, no direction known: ZNF280D [HINT, HuRI; PMID 20562864]

Intercellular roles and location: intracellular